Organism: Homo sapiens
Source: Almen2009, classes

Members (4):
SLC44A1, SLC44A2, SLC44A3, SLC44A5

Category: Other;SLC;SLC44